juglone
Mus musculus, Comparative Toxicogenomics Database, MeSH C005134

Juglone results in increased expression of mRNA:
- Cyp1a1 (PMID 26558468)

Interactions in context:
- juglone inhibits the reaction [1-Methyl-4-phenyl-1,2,3,6-tetrahydropyridine results in increased expression of PIN1 mRNA] (PMID 23754278)
- juglone inhibits the reaction [1-Methyl-4-phenyl-1,2,3,6-tetrahydropyridine results in increased expression of PIN1 protein] (PMID 23754278)
- juglone inhibits the reaction [1-Methyl-4-phenylpyridinium results in increased expression of PIN1 protein] (PMID 23754278)
- juglone inhibits the reaction [1-Methyl-4-phenyl-1,2,3,6-tetrahydropyridine results in decreased expression of TH protein] (PMID 23754278)

Effects on cell and tissue processes:
- juglone inhibits the reaction [1-Methyl-4-phenylpyridinium results in increased apoptotic process], in Neurons, Cell Line, Tumor (PMID 23754278)
